NAB1: pathway-derived functional interactions
Reactome functional interaction network. Organism: Homo sapiens.

- NAB1 inhibits (-) and is acted on by [activation, inhibition] CREB1, SRF.
- NAB1 is acted on by [activation, expression control, same complex, shared input] EGR1.
- NAB1 is functionally linked, without direction, to [same complex, shared input] EGR2, SOX10.